Organism: Homo sapiens

Ligands in cell-cell communication lists:
- WNT1 (Proto-oncogene Wnt-1): listed by CellPhoneDB v5; Signaling by WNT; ligand-receptor
- WNT3 (Proto-oncogene Wnt-3): listed by CellPhoneDB v5; Signaling by WNT; ligand-receptor; PMID 16116452
- WNT3A (Protein Wnt-3a): listed by CellPhoneDB v5; Signaling by WNT; ligand-receptor
- WNT5A (Protein Wnt-5a): listed by CellPhoneDB v5; Signaling by WNT; ligand-receptor

Receptor: RYK+FZD8